A KEGG ortholog group

Reactions catalysed:
* (19E)-Geissoschizine + NADP+ <=> 4,21-Dehydrogeissoschizine + NADPH (R03860)

Pathways:
* Indole alkaloid biosynthesis (map00901)
* Metabolic pathways (map01100)
* Biosynthesis of secondary metabolites (map01110)

Modules:
* Geissoschizine biosynthesis, tryptophan => geissoschizine (M00981)

Functional classification:
* Enzymes > 1. Oxidoreductases > 1.3  Acting on the CH-CH group of donors > 1.3.1  With NAD+ or NADP+ as acceptor > 1.3.1.36  geissoschizine dehydrogenase

This ortholog is geissoschizine synthase.
KEGG ortholog K23493
Symbol: GS
EC: 1.3.1.36

Cross-references:
* GO: 0047920

References:
* Miettinen K et al. The seco-iridoid pathway from Catharanthus roseus. Nat Commun 5:3606 (2014) doi:10.1038/ncomms4606
* Tatsis EC et al. A three enzyme system to generate the Strychnos alkaloid scaffold from a central biosynthetic intermediate. Nat Commun 8:316 (2017) doi:10.1038/s41467-017-00154-x
